CpG-ODN DSP30
organism not stated, Comparative Toxicogenomics Database, MeSH C539572

Interactions in context:
- [CpG-ODN DSP30 co-treated with IL2 protein] results in increased expression of CCND3 protein (PMID 17805332)
- teriflunomide inhibits the reaction [[CpG-ODN DSP30 co-treated with IL2 protein] results in increased expression of CCND3 protein] (PMID 17805332)
- [CpG-ODN DSP30 co-treated with IL2 protein] results in increased expression of RB1 protein (PMID 17805332)
- teriflunomide inhibits the reaction [[CpG-ODN DSP30 co-treated with IL2 protein] results in increased expression of RB1 protein] (PMID 17805332)

Effects on cell and tissue processes:
- [CpG-ODN DSP30 co-treated with IL2 protein] results in increased cell population proliferation, in B-Lymphocytes, Tumor Cells, Cultured (PMID 17805332)
- teriflunomide inhibits the reaction [[CpG-ODN DSP30 co-treated with IL2 protein] results in increased cell population proliferation], in B-Lymphocytes, Tumor Cells, Cultured (PMID 17805332)
